HAO1 (Homo sapiens): relations recorded in HumanCyc
These relations were computed from reaction records, so a cited paper may support only one of the underlying steps.

HAO1 catalyses a step that follows the step catalysed by CH25H [PMID 9852097]; COQ7 [PMID 10501970]; DIO1; DIO2 [PMID 10403186, 11108274, 12586771, 18339710, 18821722]; DIO3 [PMID 7593630, 12586771, 12746313, 18339710, 18821722]; MOCOS; MOCS1; PGP; PTGS1 [PMID 1907252]; PTGS2 [PMID 7568157, 12391014, 15753205, 16373578]; SCLY; TYR [PMID 11171088]; TYRP1.
HAO1 catalyses a step that precedes the step catalysed by AGXT [PMID 1703535, 2363689, 3416563, 4705431, 6783036, 9038835 and 7 more]; AGXT2 [PMID 20018850]; CAT [PMID 1999334, 4705431, 8769411, 9038835, 10656833, 10666617 and 9 more]; CH25H [PMID 9852097]; CLYBL [PMID 24334609]; COQ7 [PMID 10501970]; DIO1; DIO2 [PMID 10403186, 11108274, 12586771, 18339710, 18821722]; DIO3 [PMID 7593630, 12586771, 12746313, 18339710, 18821722]; EPX; GPX1 [PMID 5549561, 8204670]; GPX2 [PMID 8428933]; GPX3 [PMID 3619451, 3668526]; GPX5; GPX6; GPX7 [PMID 22157330]; GPX8; LPO; MOCOS; MOCS1; OAT [PMID 6819292]; PRDX1; PRDX2; PTGS1 [PMID 1907252]; PTGS2 [PMID 7568157, 12391014, 15753205, 16373578].
HAO1 catalyses a step that precedes the step catalysed by PXDN; PXDNL; SCLY; TPO; TYR [PMID 11171088]; TYRP1.
HAO1 controls consumption of acceptor; glycolate [PMID 4705431, 9038835, 10777549, 10978532, 17669354, 18215067].
HAO1 controls production of 2-oxo monocarboxylic acid; glyoxylate [PMID 4705431, 9038835, 10777549]; hydrogen donor; hydrogen peroxide [PMID 4705431, 9038835, 10777549, 10978532, 17669354, 18215067].